TYROBP: innate immunity interactions
Curated in InnateDB. Organism: Homo sapiens.

- Complex of 3 interactors (physical interaction). anti tag coimmunoprecipitation, PMID 15845448
- Complex of 3 interactors (physical interaction). nuclear magnetic resonance, PMID 20890284; anti tag coimmunoprecipitation, PMID 20890284
- Complex of 4 interactors (physical association). anti tag coimmunoprecipitation, PMID 15845448
- KLRC2 interacts with TYROBP (physical association). anti tag coimmunoprecipitation, PMID 20890284
- TYROBP interacts with CD300LB (physical association). anti tag coimmunoprecipitation, fibroblast, kidney, PMID 16920917
- TYROBP interacts with CD300LB (physical association; TYROBP dna). anti tag coimmunoprecipitation, PMID 16920917
- TYROBP interacts with SIGLEC5 (physical association). anti tag coimmunoprecipitation, epithelial cell, embryonic kidney cell line, PMID 17012248
- TYROBP physically interacts with TREM1 (physical interaction). anti bait coimmunoprecipitation, monocyte, hematopoietic system, PMID 10799849
- TYROBP physically interacts with TREM2 (physical interaction). anti bait coimmunoprecipitation, dendritic cell, hematopoietic cell, PMID 11602640
- TYROBP physically interacts with TYROBP (physical interaction). nuclear magnetic resonance, PMID 20890284; comigration in sds page, PMID 20890284; coimmunoprecipitation, PMID 15845448